A lipid-related gene of Arabidopsis thaliana (LIPID MAPS Proteome Database).

EC Number: 3.1.1.-
Similarity: Belongs to the 'GDSL' lipolytic enzyme family. {ECO:0000305}.
Subcellular Location: Secreted {ECO:0000305}.
BioCyc pathways: triacylglycerol degradation
GO function: hydrolase activity, acting on ester bonds (IEA)
GO process: lipid catabolic process (IEA)
GO component: extracellular region (IEA)
Domains: Lipase, GDSL

Name of this entry: AT3G53100, GDSL esterase/lipase (Arabidopsis thaliana).